L1cam
Organism: Mus musculus
Protein name: Neural cell adhesion molecule L1

Receptors in cell-cell communication lists:
1. Cntn1 (Contactin-1): listed by Baccin 2020, Cain 2020, CellTalkDB, ConnectomeDB2025, LIANA mouse consensus, NicheNet v1, Skelly 2018; predicted; membrane ligand; curators' verdict: not expressed; PMID 27871938, 17189949, 7595520
2. Erbb3 (Receptor tyrosine-protein kinase erbB-3): listed by Baccin 2020, Cain 2020, CellTalkDB, ConnectomeDB2025, LIANA mouse consensus, NicheNet v1, Skelly 2018; inferred from the human pair; predicted; membrane ligand; curators' verdict: incorrect; PMID 22815787
3. Egfr (Epidermal growth factor receptor): listed by Baccin 2020, Cain 2020, ConnectomeDB2025, LIANA mouse consensus, NicheNet v1, Skelly 2018; inferred from the human pair; predicted; membrane ligand; curators' verdict: incorrect; PMID 22815787
4. Erbb2 (Receptor tyrosine-protein kinase erbB-2): listed by Baccin 2020, Cain 2020, CellTalkDB, ConnectomeDB2025, LIANA mouse consensus, Skelly 2018; inferred from the human pair; membrane ligand; curators' verdict: not expressed; PMID 22815787
5. Itga5 (Integrin alpha-5): listed by Cain 2020, CellTalkDB, ConnectomeDB2025, NicheNet v1, Skelly 2018; inferred from the human pair; predicted; PMID 8557754, 10871287, 9396761
6. Itgav (Integrin alpha-V): listed by Cain 2020, CellTalkDB, ConnectomeDB2025, NicheNet v1, Skelly 2018; inferred from the human pair; predicted; PMID 11706054, 10871287, 9396761
7. Ephb2 (Ephrin type-B receptor 2): listed by Cain 2020, LIANA mouse consensus, NicheNet v1, Skelly 2018; predicted
8. L1cam (Neural cell adhesion molecule L1): listed by Baccin 2020, CellChatDB v2, ConnectomeDB2025, NicheNet v1; L1CAM signalling; cell-cell contact; inferred from the human pair; membrane ligand; curators' verdict: correct; PMID 18701456, 22983139
9. Alcam (CD166 antigen): listed by Baccin 2020, ConnectomeDB2025, NicheNet v1; inferred from the human pair; predicted; membrane ligand; curators' verdict: correct; PMID 22983139
10. Fgfr2 (Fibroblast growth factor receptor 2): listed by Cain 2020, LIANA mouse consensus, Skelly 2018
11. Itgb3 (Integrin beta-3): listed by CellTalkDB, ConnectomeDB2025, NicheNet v1; inferred from the human pair; predicted; PMID 8636223, 9396761
12. Nrp1 (Neuropilin-1): listed by CellTalkDB, ConnectomeDB2025, NicheNet v1; inferred from the human pair; predicted; PMID 12456642
13. Cd9 (CD9 antigen): listed by Baccin 2020, LIANA mouse consensus; membrane ligand; curators' verdict: correct; PMID 8838570
14. Fgfr1 (Fibroblast growth factor receptor 1): listed by ConnectomeDB2025, NicheNet v1; predicted; PMID 18222703
15. Itga2b (Integrin alpha-IIb): listed by ConnectomeDB2025, NicheNet v1; inferred from the human pair; predicted; PMID 9396761
16. Itga4+Itgb7: listed by CellChatDB v2, LIANA mouse consensus; L1CAM signalling; cell-cell contact; PMID 8557754
17. Itga5+Itgb1: listed by Baccin 2020, LIANA mouse consensus; membrane ligand; curators' verdict: correct; PMID 16988024
18. Itga9 (Integrin alpha-9): listed by ConnectomeDB2025, NicheNet v1; inferred from the human pair; predicted; PMID 10871287
19. Itgav+Itgb3: listed by CellChatDB v2, LIANA mouse consensus; L1CAM signalling; cell-cell contact; PMID 9396761
20. Itgb1 (Integrin beta-1): listed by CellTalkDB, ConnectomeDB2025; inferred from the human pair; PMID 8557754, 12077189, 9396761
21. Ncam1 (Neural cell adhesion molecule 1): listed by Baccin 2020, NicheNet v1; membrane ligand; curators' verdict: correct
22. Ptprz1 (Receptor-type tyrosine-protein phosphatase zeta): listed by Baccin 2020, LIANA mouse consensus; membrane ligand; curators' verdict: correct; PMID 9117260
23. Cntn2 (Contactin-2): listed by NicheNet v1; predicted
24. Ntrk1 (High affinity nerve growth factor receptor): listed by NicheNet v1; predicted
25. Prnp (Major prion protein): listed by NicheNet v1; predicted